Ortholog: dysferlin
KEGG ortholog K18261
Symbol: DYSF

[Diseases]
Distal myopathy with anterior tibial onset (H00566)
Limb-girdle muscular dystrophy (H00593)
Distal myopathy (H00594)
Miyoshi muscular dystrophy (H01965)
Limb-girdle muscular dystrophy 2B (H01974)

[Functional classification]
KEGG Orthology (KO) > Brite Hierarchies > Protein families: genetic information processing > Membrane trafficking
KEGG Orthology (KO) > Brite Hierarchies > Protein families: signaling and cellular processes > Exosome
Membrane trafficking > Endosome - Lysosome transport > Others > Ferlins
Exosome > Exosomal proteins > Exosomal proteins of other body fluids (saliva and urine)

[Genes in model organisms]
Homo sapiens (human): DYSF
Mus musculus (house mouse): Dysf
Caenorhabditis elegans (nematode): fer-1
Rattus norvegicus (rat): Dysf
Danio rerio (zebrafish): dysf

[References]
Matsuda C et al. The sarcolemmal proteins dysferlin and caveolin-3 interact in skeletal muscle. Hum Mol Genet 10:1761-6 (2001) PMID:11532985
